CEP170: innate immunity interactions
Curated in InnateDB. Organism: Homo sapiens.

- CEP170 interacts with Stat3 (physical association). pull down, epithelial cell, embryonic kidney cell line, PMID 24013128